Gut microbiome imbalance in COVID-19
Microbiome dysbiosis in SARS-CoV-2 infection: implication for pathophysiology and management strategies of COVID-19. Shukur Wasman Smail, et al. Front Cell Infect Microbiol. 2025;15(NA). PMC12052750, F2

The role of gut microbiome imbalance in COVID-19. SARS-CoV-2 induces gut dysbiosis by disrupting the balance between beneficial bacteria (which protects the gut) and pathogenic bacteria (which promotes inflammation). The virus uses the Angiotensin-Converting Enzyme 2 (ACE2) receptor on intestinal epithelial cells to enter, causing downstream effects that impair gut integrity and immune function. Inside epithelial cells, viral proteins increase Reactive Oxygen Species (ROS), triggering oxidative stress and activating the transcription factors nuclear factor Kappa B Cells (NF-κB) and Tumor Protein 53 (p53). These pathways promote inflammation and cell damage. At the same time, the gut’s tight junction proteins, such as Junctional Adhesion Molecule (JAM), Occludin, and Claudin, are disrupted, leading to the breakdown of the intestinal barrier. The dysbiotic environment allows Lipopolysaccharides (LPS), a component of pathogenic bacteria, to activate Toll-Like Receptors (TLRs) on epithelial cells. This degrades Inhibitor of NF-κB (IκB), further stimulating NF-κB and resulting in the production of pro-inflammatory cytokines, such as Interleukin-6 (IL-6), IL-1, IL-1β, and tumor necrosis factor alpha (TNF-α). These cytokines contribute to a cytokine storm, exacerbating local and systemic inflammation. Additionally, SARS-CoV-2 reduces the function of B0AT1 Amino Acid Transporter (BOAT1), impairing amino acid absorption and metabolic regulation through the Mammalian Target of Rapamycin (mTOR) pathway. The reduced production of Antimicrobial Peptides (AMPs) weakens the gut’s natural defenses, allowing pathogenic bacteria to proliferate
